CD38-CD9-HLA-DR complex
Homo sapiens, CORUM

Subunits of the CD38-CD9-HLA-DR complex share a common pathway of tyrosine kinase activation in human monocytes. Since the authors did not specify HLA-DRB, we used HLA-DRB1.

Synonyms: CD38-CD9-HLA-DRA-HLA-DRB1 complex
Functions: signal transduction; antigen processing and presentation; plasma membrane raft; regulation of protein tyrosine kinase activity
Cell line: human monocytes
Purification: coimmunoprecipitation; cosedimentation through density gradient; fluorescence microscopy
Reference: PMID 15941914

Subunits (4):
- CD38 (CD38 molecule): ADP-ribosyl cyclase/cyclic ADP-ribose hydrolase 1
- CD9 (CD9 molecule): CD9 antigen
- HLA-DRA (major histocompatibility complex, class II, DR alpha): HLA class II histocompatibility antigen, DR alpha chain
- HLA-DRB1 (major histocompatibility complex, class II, DR beta 1): HLA class II histocompatibility antigen, DRB1 beta chain
